ATXN8 opposite strand lncRNA
KEGG ortholog K23933
Symbol: ATXN8OS

Pathways
* Spinocerebellar ataxia (map05017)

Diseases
* Spinocerebellar ataxia (SCA) (H00063)

Functional classification
* KEGG Orthology (KO) > Brite Hierarchies > RNA family > Non-coding RNAs
* Non-coding RNAs > Other eukaryotic RNA > Unclassified

Genes in model organisms
* Homo sapiens (human): ATXN8OS

References
* Izumi Y et al. SCA8 repeat expansion: large CTA/CTG repeat alleles are more common in ataxic patients, including those with SCA6. Am J Hum Genet 72:704-9 (2003) PMID:12545428
